Text mining of the figure suggests these Homo sapiens genes: SRSF7, PBK, METTL3, CDKN1A, FAS, CDK2, PKM, PANDAR, IGF2BP2, RBM38, MALAT1, MTOR, KMT5A, IRF7, CD4

Caption: SRSF7 mediates tumor proliferation/apoptosis by regulating CDKN1A stability and Fas pre-mRNA splicing; SRSF7 orchestrates a complex ceRNA network by collaborating with multiple non-coding RNAs, including LINC01123, MALAT1, circTLK1, and miR-876-3p, and triggers tumor proliferation, invasion, and progression in various cancers, including CRC and NSCLC; SRSF7 recruits METTL3 to install PBK-specific m⁶A modifications driving glioblastoma progression; SRSF7 reprograms PKM isoform splicing to promote metabolic proliferation in hepatocellular carcinoma; SRSF7 remodels the tumor microenvironment by targeting IRF7-related immune pathways in tumor/immune cells, while facilitating PD-1/PD-L1-mediated immune evasion. 3’ UTR 3’ Untranslated Region, 5’ UTR 5’ Untranslated Region, ATP Adenosine Triphosphat, CD4 Cluster of Differentiation 4, CDK Cyclin-Dependent Kinase, CDKN1A Cyclin-Dependent Kinase Inhibitor 1A, CRC Colorectal Cancer, DDX5 DEAD-Box Helicase 5, EGFR Epidermal Growth Factor Receptor, IL interleukin, IFN-γ interferon-gamma, IRF7 Interferon Regulatory Factor 7, MALAT1 Metastasis-Associated Lung Adenocarcinoma Transcript 1, METTL3 methyltransferase 3, mTOR mammalian Target of Rapamycin, m⁶A N6-methyladenosine, NSCLC non-small Cell Lung Cancer, OSCC Oral Squamous Cell Carcinoma, PD-1 Programmed Cell Death Protein 1, PD-L1 programmed death-ligand 1, PI3K Phosphatidylinositol 3-Kinase, PKM Pyruvate Kinase Muscle, PCa Prostate Cancer, PRB Retinoblastoma Protein; RRM RNA Recognition Motif, SRSF7 Serine/Arginine-rich Splicing Factor 7, STAT1 Signal Transducer and Activator of Transcription 1, TNF-α Tumor Necrosis Factor-alpha
Paper: Multidimensional regulatory roles and therapeutic applications of SRSF7 in cancer. Yuan Li, et al. Cell Death Discov. 2026;12(NA). PMC12847704, F3
Pathway figure: Molecular mechanisms of SRSF7 in driving tumor progression and modulating tumor immune responses
